Complex: Cytosolic multicomponent signaling complex, anti-CD40 stimulated, (Ikbkg, Map3k1, Traf2, Ube2n)
Species: Mus musculus
Database: CORUM
Description: This complex containing TRAF2, MEKK1, IKK-gamma, and Ubc13, but not CD40, was detected in the soluble cytosol fraction within 10 min, and most of its components were relatively stably associated for up to 60 min after CD40 engagement.
Functions: MAPK cascade; B cell mediated immunity; B cell differentiation; cytoplasm
Cell line: Splenic B cells
Purification: anti bait coimmunoprecipitation
Reference: PMID 18635759

Subunits (4):
- Ikbkg (inhibitor of kappaB kinase gamma): NF-kappa-B essential modulator
- Map3k1 (mitogen-activated protein kinase kinase kinase 1): Mitogen-activated protein kinase kinase kinase 1
- Traf2 (TNF receptor-associated factor 2): TNF receptor-associated factor 2
- Ube2n (ubiquitin-conjugating enzyme E2N): Ubiquitin-conjugating enzyme E2 N
